# Guanylate kinase (GUK1, YDR454C, UniProt P15454); also called GMP kinase

Organism: Saccharomyces cerevisiae S288C
EC: 2.7.4.8
General function: Involved in protein binding
Specific function: Essential for recycling GMP and indirectly, cGMP

## Reactions
Guanosine monophosphate + Adenosine triphosphate => ADP + Guanosine diphosphate
Adenosine triphosphate + dGMP <=> ADP + dGDP
Guanosine monophosphate + Adenosine triphosphate <=> ADP + Guanosine diphosphate
Guanosine monophosphate + dATP <=> dADP + Guanosine diphosphate

## Pathways
purine nucleotides de novo biosynthesis (PW002478); Purine metabolism (ec00230)

## Metabolites
Adenosine triphosphate; Guanosine diphosphate; Guanosine monophosphate; dGMP; dATP; dGDP; dADP; ADP

## Gene Ontology
Function: phosphotransferase activity, phosphate group as acceptor; guanylate kinase activity; catalytic activity; transferase activity; transferase activity, transferring phosphorus-containing groups
Process: nucleobase, nucleoside, nucleotide and nucleic acid metabolic process; nucleobase, nucleoside and nucleotide metabolic process; nucleoside phosphate metabolic process; nucleotide metabolic process; purine nucleotide metabolic process; metabolic process; nitrogen compound metabolic process; cellular nitrogen compound metabolic process

## References
PMID 1334480, PMID 9169867, PMID 2551688, PMID 14562106, PMID 17330950, PMID 17287358, PMID 17563356, PMID 18407956, PMID 1967656, PMID 1314905